Organism: Escherichia coli (strain K12 / DH10B)

Member: Glycogen synthase, gene glgA (ECDH10B_3603), UniProt B1X774, EC 2.4.1.21
  [(1->4)-alpha-D-glucosyl](n) + ADP-alpha-D-glucose = [(1->4)-alpha-D-glucosyl](n+1) + ADP + H(+) [RHEA:18189]
  Evidence for the pathway: by sequence model
Member: Glucose-1-phosphate adenylyltransferase, gene glgC (ECDH10B_3604), UniProt B1X775, EC 2.7.7.27
  alpha-D-glucose 1-phosphate + ATP + H(+) = ADP-alpha-D-glucose + diphosphate [RHEA:12120]
  Regulation: Allosterically activated by fructose-1,6-bisphosphate (F16BP) and inhibited by AMP.
  Evidence for the pathway: by sequence model

Pathway: glycogen biosynthesis (glycan biosynthesis) in Escherichia coli (strain K12 / DH10B).
